Organism: Clostridium tetani (strain Massachusetts / E88)

Member: Glycerol-3-phosphate dehydrogenase [NAD(P)+], gene gpsA (CTC_01139), UniProt Q895X7, EC 1.1.1.94
  dihydroxyacetone phosphate + NADH + H(+) => sn-glycerol 3-phosphate + NAD(+) [RHEA:11092]
  dihydroxyacetone phosphate + NADPH + H(+) => sn-glycerol 3-phosphate + NADP(+) [RHEA:11096]
  Location: Cytoplasm
  Evidence for the pathway: by sequence model

Pathway: glycerophospholipid metabolism (membrane lipid metabolism) in Clostridium tetani (strain Massachusetts / E88).
